# Voltage-gated sodium channel (INa)

Organism: Homo sapiens

## Transport
Sodium: Extracellular Space => Cytosol; transporter in Cardiomyocyte, Cell Membrane

## Subunits
Sodium channel protein type 5 subunit alpha (SCN5A, UniProt Q14524). This protein mediates the voltage-dependent sodium ion permeability of excitable membranes. Assuming opened or closed conformations in response to the voltage difference across the membrane, the protein forms a sodium-selective channel through which Na(+) ions may pass in accordance with their electrochemical gradient. It is a tetrodotoxin-resistant Na(+) channel isoform. This channel is responsible for the initial upstroke of the action potential in the electrocardiogram
Beta-2-syntrophin (SNTB2, UniProt Q13425). Adapter protein that binds to and probably organizes the subcellular localization of a variety of membrane proteins. May link various receptors to the actin cytoskeleton and the dystrophin glycoprotein complex. May play a role in the regulation of secretory granules via its interaction with PTPRN
Beta-1-syntrophin (SNTB1, UniProt Q13884). Adapter protein that binds to and probably organizes the subcellular localization of a variety of membrane proteins. May link various receptors to the actin cytoskeleton and the dystrophin glycoprotein complex
Alpha-1-syntrophin (SNTA1, UniProt Q13424). Adapter protein that binds to and probably organizes the subcellular localization of a variety of membrane proteins. May link various receptors to the actin cytoskeleton and the extracellular matrix via the dystrophin glycoprotein complex. Plays an important role in synapse formation and in the organization of UTRN and acetylcholine receptors at the neuromuscular synapse. Binds to phosphatidylinositol 4,5- biphosphate